Pathway figure: Therapeutic Targets for Regulating Oxidative Damage Induced by Ischemia-Reperfusion Injury: A Study from a Pharmacological Perspective
Paper: Therapeutic Targets for Regulating Oxidative Damage Induced by Ischemia-Reperfusion Injury: A Study from a Pharmacological Perspective. Walter Ángel Trujillo-Rangel, et al. Oxid Med Cell Longev. 2022;2022:8624318. PMC9017553, F6
Text mining of the figure suggests these Homo sapiens genes: MAPK8, HIF1A

Caption: Molecular targets to decrease oxidative damage during I-R. (1) One of the main points to reduce oxidative damage is the NrF2 factor, the starting point of the NrF2/HO-1 signaling pathway that triggers ROS blockade. (2) Nitric oxide synthase, being blocked, can prevent the activation of the inflammatory cascade. (3) Low oxygen concentrations in the cell lead to the activation of HIF1 and HIF 1α/VEGF, one of the primary mechanisms for generating new vasculature. (4) DPP4s decrease oxidative stress when their expression increases. (5) In addition, mitochondrial DNA can function as a signaling mechanism that allows the activation of programs to block the production of reactive oxygen species.
